Target: SLC7A6
Organism: Homo sapiens
Identifier: Q92536
Protein name: Y+L amino acid transporter 2

Regulation collected from pathway and interaction resources:
1. FOXP3 (Forkhead box protein P3) regulates transcription of SLC7A6 [HTRIdb; PMID 20554955]
2. hsa-miR-30a-3p targets the mRNA of SLC7A6 [miRTarBase; PMID 16239240]

Intercellular roles and location: cell surface, extracellular, intracellular, plasma membrane, receptor, transmembrane, transporter
NetPath pathways: Fibroblast growth factor-1 (FGF1)